A human gene variant entry

Variations
- mutations; OmimVar: 604095

Networks
- TNF signaling (nt06516)

Diseases
- Hypohidrotic ectodermal dysplasia (H00651)

Name of this variant: EDAR mutation
KEGG variant 10913v1, Homo sapiens
Type: Loss of function
Gene: EDAR  tumor necrosis factor receptor superfamily member EDAR precursor

References
- van der Hout AH et al. Mutation screening of the Ectodysplasin-A receptor gene EDAR in hypohidrotic ectodermal dysplasia. Eur J Hum Genet 16:673-9 (2008) doi:10.1038/sj.ejhg.5202012
- Monreal AW et al. Mutations in the human homologue of mouse dl cause autosomal recessive and dominant hypohidrotic ectodermal dysplasia. Nat Genet 22:366-9 (1999) doi:10.1038/11937
